GroP-Gal-Glc-DAG
KEGG glycan G13189
Also called: (DAG)1 (Gal)1 (Glc)1 (Gro)1 (P)1

Properties
  Composition: (DAG)1 (Gal)1 (Glc)1 (Gro)1 (P)1

Pathways
  Teichoic acid biosynthesis (map00552)

References
  Webb AJ et al. Two-enzyme systems for glycolipid and polyglycerolphosphate lipoteichoic acid synthesis in Listeria monocytogenes. Mol Microbiol 74:299-314 (2009) PMID:19682249
  Reichmann NT and Grundling A. Location, synthesis and function of glycolipids and polyglycerolphosphate lipoteichoic acid in Gram-positive bacteria of the phylum Firmicutes. FEMS Microbiol Lett 319:97-105 (2011) PMID:21388439
